MNXR151470: R total 3 position exchange

Reaction: R total 3 position [side 1] = R total 3 position [side 2]
Mass and charge balanced. Transport between compartments.

The same reaction in each source database:
- BiGG EX_Rtotal3_e (R total 3 position exchange): R total 3 position [model boundary] = R total 3 position [extracellular]
- BiGG RTOTAL3t (RTOTAL3 transport): R total 3 position [cytosol] = R total 3 position [extracellular]
